Target: PRKRIP1
Organism: Homo sapiens
Identifier: Q9H875
Protein name: PRKR-interacting protein 1

Regulation collected from pathway and interaction resources:
EIF2AK2 (Interferon-induced, double-stranded RNA-activated protein kinase) acts on PRKRIP1 [HPRD, PhosphoPoint; PMID 12679338]
AR (Androgen receptor) regulates transcription of PRKRIP1 [HTRIdb; PMID 20610535]
Binding partners, no direction known: MAGEA11 [HPRD, SPIKE; PMID 16189514]

Intercellular roles and location: intracellular